Pathway figure: Noncoding RNAs related to the hedgehog pathway in cancer: clinical implications and future perspectives
Paper: Noncoding RNAs related to the hedgehog pathway in cancer: clinical implications and future perspectives. Jia Song, et al. Mol Cancer. 2022;21:115. PMC9112456, F2

Caption: Three patterns of abnormal hedgehog signaling activation in cancer. Positive and negative regulatory components, Smo and Ptch are depicted in red and blue, respectively. a Type 1 - ligand independent oncogenic Hh pathway (autonomous). The gain-of-function mutant Smo (red asterisk) and the loss-of-function mutant Ptch or Sufu (blue asterisk) can activate the Hh signaling pathway. b Type 2 - ligand dependent oncogenic Hh pathway (autocrine or juxtacrine). The autocrine Hh ligand of tumor cells is taken up by the same tumor cells (autocrine) or adjacent tumor cells (juxtacrine), and stimulates the Hh signaling in cancer by interacting with Ptch and Smo. c Type 3/a - ligand dependent oncogenic Hh pathway (paracrine). This is the paracrine mode in which stromal cells take up the Hh ligand secreted by tumor cells, and then secrete some growth factors, such as VEGF and IGF, which provide a suitable environment for tumor cells growth. d Type 3/b - ligand dependent oncogenic Hh pathway (reverse paracrine). This is the reverse paracrine mode in which tumor cells directly take up the Hh ligand secreted by stromal cells, triggering cascade response of Hh signaling
